Ecto-ADP-ribosyltransferase 4 (gene ART4, UniProt Q93070, HMDBP00919, locus 12p13-p12); also called CD297 antigen, Dombrock blood group carrier molecule, Mono(ADP-ribosyl)transferase 4, NAD(P)(+)--arginine ADP-ribosyltransferase 4, ADP-ribosyltransferase C2 and C3 toxin-like 4, ARTC4

Organism: Homo sapiens
EC: 2.4.2.31
Location: Cell membrane; Lipid-anchor; GPI-anchor
General function: Involved in NAD(P)+-protein-arginine ADP-ribosyltransferase activity
Domains: ART (PF01129)

Reactions
NAD+protein-L-arginine = Niacinamide + N(omega)-(ADP-D-ribosyl)-protein-L-arginine (experimental data)
NADP+protein-L-arginine = Niacinamide + N(omega)-((2'-phospho-ADP)-D-ribosyl)-protein-L-arginine (experimental data)

Associated metabolites
NAD; NADP; L-Arginine; Niacinamide; NADH

Gene Ontology
Biological process: arginine metabolic process; protein ADP-ribosylation
Cellular component: anchored to membrane; plasma membrane; membrane
Function: catalytic activity; transferase activity; transferase activity, transferring glycosyl groups; transferase activity, transferring pentosyl groups; nad(p)+-protein-arginine adp-ribosyltransferase activity
Molecular function: NAD(P)+-protein-arginine ADP-ribosyltransferase activity
Process: metabolic process; macromolecule metabolic process; macromolecule modification; protein modification process; post-translational protein modification; protein amino acid adp-ribosylation

References
PMID 15489334, PMID 9119374, PMID 11001920, PMID 11896313, PMID 11520417